Regulon: AT3G23690 regulon
Species: Arabidopsis thaliana
Database: AGRIS AtRegNet
Regulator gene: basic helix-loop-helix (bHLH) DNA-binding superfamily protein

Targets (2):
- KNAT7 (AT1G62990), homeobox knotted-like protein: direct, Taylor-Teeples et al. 2014, PMID 25533953
- PHB (AT2G34710), Homeobox-leucine zipper family protein / lipid-binding START domain-containing protein: direct, Taylor-Teeples et al. 2014, PMID 25533953
